Caption: Flavonoid biosynthetic pathway in leguminous plants. Names of flavonoid skeletons and individual compounds are shown in bold and italics, respectively. ANR anthocyanidin reductase, ANS anthocyanidin synthase, CHS chalcone synthase, CHI chalcone isomerase, DFR dihydroflavonol 4-reductase, F3H flavanone 3β-hydroxylase, FNS flavone synthase, FLS flavonol synthase, LAR leucoanthocyanidin reductase, LDOX leucoanthocyanidin dioxygenase, PKR polyketide reductase
Paper: Mutants of Lotus japonicus deficient in flavonoid biosynthesis. Toshio Aoki, et al. J Plant Res. 2021;134(2):341-352. PMC7929969, Fig. 1
Pathway figure: Flavonoid biosynthetic pathway in leguminous plants
